Text mining of the figure suggests these Homo sapiens genes: TGFB1, NFKB1, TIMP1, MMP1, IL6, COL6A1, COL6A2, COL6A3, COL6A5, COL6A6, COL7A1, COL8A1, COL8A2, COL9A1, COL9A2, COL9A3, COL10A1, COL11A1, COL11A2, COL12A1, COL13A1, COL14A1, COL15A1, COL16A1, COL17A1, COL18A1, COL19A1, COL20A1, COL21A1, COL22A1, COL23A1, COL24A1, COL25A1, COL26A1, COL27A1, COL28A1, COL1A1, COL1A2, COL4A1, COL4A2, COL4A3, COL4A4, COL4A5, COL4A6, COL5A1, COL5A2, COL5A3, RPS4X, AGER, CD14, CD163, CD163L1, CD207, CD209, CD36, CD68, CLEC7A, COLEC12, CXCL16, LY75, MARCO, MEGF10, MRC1, MSR1, OLR1, SCARA3, SCARA5, SCARB1, SCARB2, SCARF1, SCARF2, SSC4D, SSC5D, STAB1, STAB2

Caption: Summary of the mechanism of aloe-emodin and emodin for the treatment of cutaneous hypertrophic scar by AT1R and AT2R pathways
Paper: A strategy for selective screening of dual-target bioactive compounds against hypertrophic scar through inhibiting angiotensin II type 1 receptor while stimulating type 2 receptor from Chinese herbs. Lejing Qu, et al. Chin Med. 2025;20(NA). PMC11771114, F7
Pathway figure: Strategy for selective screening of dual-target bioactive compounds against hypertrophic scar through inhibiting angiotensin II type 1 receptor while stimulating type 2 receptor from Chinese herbs
